Pathway figure: Metabolite and Transcriptome Profiling Analysis Revealed That Melatonin Positively Regulates Floral Scent Production in Hedychium coronarium
Paper: Metabolite and Transcriptome Profiling Analysis Revealed That Melatonin Positively Regulates Floral Scent Production in Hedychium coronarium. Farhat Abbas, et al. Front Plant Sci. 2021;12:808899. PMC8719004, F9
Automatic matches of the figure's words to Homo sapiens gene names (unchecked): INPP5E

Caption: Summary model of the regulatory pathway of exogenous melatonin in floral scent formation in H. coronarium.
